Arginine biosynthesis in Corynebacterium striatum
Subsystem of iCstr1116FB23 (BioModels MODEL2304270004), a genome-scale metabolic model of Corynebacterium striatum. It holds 18 reactions and 18 genes.

1. Acetylornithine deacetylase, EC 3.5.1.14, 3.5.1.16
   N2-Acetyl-L-ornithine + H2O → Acetate + L Ornithine  (default)
   Genes: I6I73_03960 or I6I73_10865 or I6I73_04865

2. Ornithine carbamoyltransferase, EC 2.1.3.3
   Carbamoyl phosphate + L Ornithine ⇌ L-Citrulline + H+ + Phosphate  (default)
   Genes: I6I73_01035

3. Argininosuccinate synthase, EC 6.3.4.5
   L-Aspartate + ATP + L-Citrulline → AMP + N(omega)-(L-Arginino)succinate + H+ + Diphosphate  (default)
   Genes: I6I73_01045

4. Argininosuccinate lyase, EC 4.3.2.1
   N(omega)-(L-Arginino)succinate ⇌ L-Arginine + Fumarate  (default)
   Genes: I6I73_01050

5. Arginine deiminase, EC 3.5.3.6
   L-Arginine + H2O → L-Citrulline + Ammonium  (default)
   Genes: I6I73_04455

6. Arginase, EC 3.5.3.1
   L-Arginine + H2O → L Ornithine + Urea  (default)

7. Ornithine transacetylase, EC 2.3.1.35
   N2-Acetyl-L-ornithine + L-Glutamate ⇌ N-Acetyl-L-glutamate + L Ornithine  (default)
   Genes: I6I73_01020

8. Acetylglutamate kinase, EC 2.7.2.8
   N-Acetyl-L-glutamate + ATP → N-Acetyl-L-glutamyl 5-phosphate + ADP  (default)
   Genes: I6I73_01025

9. N-acetyl-g-glutamyl-phosphate reductase, EC 1.2.1.38
   N-Acetyl-L-glutamate 5-semialdehyde + NADP+ + Phosphate ⇌ N-Acetyl-L-glutamyl 5-phosphate + H+ + NADPH  (default)
   Genes: I6I73_01015

10. Urea carboxylase, EC 6.3.4.6
   ATP + Bicarbonate + Urea ⇌ ADP + Allophanate + H+ + Phosphate  (default)

11. Allophanate hydrolase, EC 3.5.1.54
   Allophanate + H2O + 3 H+ → 2 CO2 + 2 Ammonium  (default)
   Genes: I6I73_04545

12. N-acetylglutamate synthase, EC 2.3.1.1
   Acetyl-CoA + L-Glutamate → N-Acetyl-L-glutamate + CoA + H+  (default)

13. Acetylornithine transaminase, EC 2.6.1.11
   N2-Acetyl-L-ornithine + 2-Oxoglutarate ⇌ N-Acetyl-L-glutamate 5-semialdehyde + L-Glutamate  (default)
   Genes: I6I73_01030

14. L-alanine transaminase, EC 2.6.1.2
   2-Oxoglutarate + L-Alanine ⇌ L-Glutamate + Pyruvate  (default)
   Genes: I6I73_02805

15. Aspartate transaminase, EC 2.6.1.1
   2-Oxoglutarate + L-Aspartate ⇌ L-Glutamate + Oxaloacetate  (default)
   Genes: I6I73_09020

16. Glutamine synthetase, EC 6.3.1.2
   ATP + L-Glutamate + Ammonium → ADP + L-Glutamine + H+ + Phosphate  (default)
   Genes: I6I73_11335 or I6I73_11400

17. Glutaminase, EC 1.4.1.13, 1.4.7.1, 3.5.1.2, 3.5.1.38, 4.3.3.6, 6.3.4.2, 6.3.5.2, 6.3.5.4, 6.3.5.5
   L-Glutamine + H2O → L-Glutamate + Ammonium  (default)
   Genes: I6I73_10215

18. Glutamate dehydrogenase (NADP), EC 1.4.1.13, 1.4.1.3, 1.4.1.4
   L-Glutamate + H2O + NADP+ ⇌ 2-Oxoglutarate + H+ + NADPH + Ammonium  (default)
   Genes: I6I73_11925

Genes: I6I73_01025, I6I73_03960, I6I73_10865, I6I73_04865, I6I73_01030, I6I73_01015, I6I73_02805, I6I73_04545, I6I73_04455, I6I73_01050, I6I73_01045, I6I73_09020, I6I73_11335, I6I73_11400, I6I73_11925, I6I73_10215, I6I73_01035, I6I73_01020